Anti-Inflammatory Activity of Thymol and Thymol-Rich Essential Oils: Mechanisms, Applications, and Recent Findings
Anti-Inflammatory Activity of Thymol and Thymol-Rich Essential Oils: Mechanisms, Applications, and Recent Findings. Custódia Gago, et al. Molecules. 2025 Jun;30(11). PMC12155930, F3

Canonical and non-canonical nuclear factor-kappa-B (NF-κB) signaling pathway

Possible Homo sapiens genes, matched automatically to the figure's text: TNF, NFKB1, IL1A, IL1B, IRF6, CD40, ARHGEF7, ASCC1, H3P40, RELA, SYT1, GORASP1, WNK1, TNFSF13B, CD40LG, LTB, MAP3K14, MAP4K4, IKBKG, CHUK, IKBKB, IKBKE, TBK1, RELB, CUX1, NFKB2, OAS3, PMEL, SART3, TPX2, SND1, ASCC2, FKBP4, GTF2H4, PMPCB, PSIP1, H3P42
